Relations of Homo sapiens ZNF207 in Comparative Toxicogenomics Database, through Pathway Commons
This database curates links between chemicals and genes. Its gene-to-gene pairs are inferred by rule, often only because both genes are linked to the same chemical, so the cited papers may not show a direct effect.

ZNF207 has its expression controlled by NOG [PMID 27188386].
ZNF207 has its state changed by OGA.
ZNF207 is affected by (-)-demecolcine [PMID 23649840]; 2,3,7,8-tetrachlorodibenzodioxine [PMID 22298810]; 2-methylcholine [PMID 21179406]; Bisphenol B [PMID 34186270]; Copper [PMID 20971185]; Delta(9)-tetrahydrocannabinol [PMID 32272438]; N(alpha)-methyl-L-tryptophan [PMID 31054353]; Vincristine [PMID 23649840]; aristolochic acid A [PMID 33212167]; atrazine [PMID 22378314]; benzo[a]pyrene [PMID 27901495]; benzo[a]pyrene diol epoxide I [PMID 20018196]; bisphenol A [PMID 29275510, 31601247, 34186270, 36232920, 36737804]; bisphenol F [PMID 34186270]; cadmium atom [PMID 16439709]; cannabidiol [PMID 34122009]; cisplatin [PMID 27392435]; cobalt dichloride [PMID 19320972]; diuron [PMID 35967413]; dorsomorphin [PMID 27188386]; doxorubicin [PMID 29803840]; enzyme inhibitor [PMID 23301498]; formaldehyde [PMID 20655997, 23649840]; fulvestrant [PMID 31601247]; geldanamycin [PMID 30166341].
ZNF207 is affected by geraniol [PMID 27683099]; irinotecan [PMID 18927307]; ivermectin [PMID 32959892]; leflunomide [PMID 28988120]; lithium chloride [PMID 15711924]; mercury dibromide [PMID 26272509, 27188386]; methylmercury chloride [PMID 28001369]; methylparaben [PMID 31745603]; paracetamol [PMID 21420995]; phenylmercury acetate [PMID 26272509, 27188386]; pinosylvin [PMID 23333577]; piroxicam [PMID 21858171]; ribonucleotide; rotenone [PMID 29955902]; silicon dioxide [PMID 25351596]; thapsigargin [PMID 22378314]; valproic acid [PMID 23179753, 24383497, 25979313, 26272509, 27188386, 28001369].